A KEGG ortholog group

Pathways:
- Calcium signaling pathway (map04020)
- Lysosome (map04142)

Diseases:
- Mucolipidosis IV (H00144)
- Lisch epithelial corneal dystrophy (H02822)

Functional classification:
- KEGG Orthology (KO) > Brite Hierarchies > Protein families: signaling and cellular processes > Ion channels
- Ion channels > Voltage-gated cation channels > Transient receptor potential channel (TRP)

Name of this ortholog: mucolipin 1
KEGG ortholog K04992
Symbol: MCOLN1, TRPML1

Genes in model organisms:
- Homo sapiens (human): MCOLN1
- Mus musculus (house mouse): Mcoln1
- Rattus norvegicus (rat): Mcoln1
- Danio rerio (zebrafish): mcoln1a, mcoln1b

Cross-references:
- GO: 0005262 0072345
- TC: 1.A.5.3.1

References:
- Sun M et al. Mucolipidosis type IV is caused by mutations in a gene encoding a novel transient receptor potential channel. Hum Mol Genet 9:2471-8 (2000) doi:10.1093/hmg/9.17.2471
